MNXR158976: Inner core lipid A transport (periplasm)

Reaction: Inner core oligosaccharide lipid A (Synechococcus elongatus 7942) [side 1] + H(+) [side 2] + ADP [side 2] + phosphate [side 2] = Inner core oligosaccharide lipid A (Synechococcus elongatus 7942) [side 2] + ATP [side 2] + H2O [side 2]
Mass and charge balanced. Transport between compartments.

The same reaction in each source database:
- BiGG ICLIPAabcpp (Inner core lipid A transport (periplasm)): ADP C10H12N5O10P2 [cytosol] + H+ [cytosol] + Phosphate [cytosol] + Inner core oligosaccharide lipid A (Synechococcus elongatus 7942) [periplasm] = ATP C10H12N5O13P3 [cytosol] + H2O H2O [cytosol] + Inner core oligosaccharide lipid A (Synechococcus elongatus 7942) [cytosol]
